Automatic matches of the figure's words to Homo sapiens gene names (unchecked): APC, MTOR, BATF
Automatic matches of the figure's words to Mus musculus gene names (unchecked): Apc, Mtor, ras, Batf

Caption: PD-1 is also expressed on T-cells following TCR engagement and activation. PD-1 and PD-L1 ligation exerts inhibitory signals for lymphocyte activation. PD-1 modulates T-cell function through (a) direct antagonism of TCR signaling by recruiting Src-homology 2 domain-containing phosphatase (SHP)-1 and SHP-2 to tyrosine-based inhibitory motifs (ITM; immunoreceptor tyrosine-based motifs) in the PD-1 tail, (b) inhibition of PI3K/AKT/mechanistic target of rapamycin (mTOR) pathway, implicating the role of PD-1 in metabolism, nutrient sensing, survival, and cell growth to cell cycle, (c) modulation of Ras pathway, linking PD-1 to cell cycle and reducing T-cell proliferation, (d) increased expression of basic leucin zipper transcription factor, activating transcription factor (ATF)-like transcription factor (BATF), which can repress expression of effector gene transcription [,,]. Further, these signaling events impair T-cell motility and stability leading to unproductive immune synapses with APCs [,].
Paper: Limitations and opportunities for immune checkpoint inhibitors in pediatric malignancies. Jeong A Park, et al. Cancer Treat Rev. ;58:22-33. PMC5524462, F2
Pathway figure: PD-1 is also expressed on T-cells following TCR engagement and activation
